A biosynthetic gene cluster
Organism: Streptomyces sp. NBRC 109436 (NCBI taxon 1559982)
Biosynthetic class: PKS; NRPS, Type I
Locus: MW490597.1, positions 1-120445. Evidence linking the locus to the compound: Knock-out studies; Enzymatic assays
Annotation: completeness unknown, quality questionable.

Genes, in cluster order
- QSV12658.1: AvmS4
- QSV12653.1: AvmK
- QSV12654.1: AvmL
- QSV12647.1: AvmO1. predicted role: biosynthetic, additional
- QSV12648.1: AvmO2. predicted role: biosynthetic, additional
- QSV12656.1: AvmN. predicted role: biosynthetic; domain order Condensation_LCL - AMP-binding - PCP
- QSV12651.1: AvmP. predicted role: biosynthetic, additional; domains p450
- QSV12652.1: AvmR. predicted role: biosynthetic, additional
- QSV12655.1: AvmA. predicted role: biosynthetic; domain order PKS_KS(Hybrid-KS) - PKS_AT - ACP - PKS_KS(Modular-KS) - PKS_AT - PKS_DH - PKS_KR - PKS_PP - PKS_Docking_Cterm
- QSV12659.1: AvmB. predicted role: biosynthetic; domain order PKS_Docking_Nterm - PKS_KS(Modular-KS) - PKS_AT - ACP - PKS_KS(Modular-KS) - PKS_AT - PKS_KR - ACP - PKS_Docking_Cterm
- QSV12661.1: AvmC. predicted role: biosynthetic; domain order PKS_Docking_Nterm - PKS_KS(Modular-KS) - PKS_AT - PKS_KR - ACP - PKS_KS(Modular-KS) - PKS_AT - PKS_DH - PKS_ER - PKS_KR - PKS_PP - PKS_Docking_Cterm
- QSV12662.1: AvmD. predicted role: biosynthetic; domain order PKS_Docking_Nterm - PKS_KS(Modular-KS) - PKS_AT - PKS_DH - PKS_ER - PKS_KR - ACP - PKS_KS(Modular-KS) - PKS_AT - PKS_DH - PKS_KR - ACP - PKS_KS(Modular-KS) - PKS_AT - PKS_DH - PKS_KR - ACP - PKS_KS(Modular-KS) - PKS_AT - PKS_DH - PKS_KR - PKS_PP - PKS_Docking_Cterm
- QSV12663.1: AvmE. predicted role: biosynthetic; domain order PKS_Docking_Nterm - PKS_KS(Modular-KS) - PKS_AT - PKS_DH - PKS_ER - PKS_KR - ACP - PKS_KS(Modular-KS) - PKS_AT - PKS_DH - PKS_ER - PKS_KR - ACP - PKS_Docking_Cterm
- QSV12664.1: AvmF. predicted role: biosynthetic; domain order PKS_KS(Modular-KS) - PKS_AT - PKS_DH - PKS_KR - PKS_PP - PKS_KS(Modular-KS) - PKS_AT - PKS_KR - PKS_PP
- QSV12650.1: AvmO4. predicted role: biosynthetic, additional; domains PhyH
- QSV12649.1: AvmO3. predicted role: biosynthetic, additional
- QSV12657.1: AvmX
- QSV12660.1: AvmT

References: PMID 33736434

This cluster makes alchivemycin A, alchivemycin B (MIBiG BGC0002456).

Compounds
- alchivemycin A: SMILES CC=C(C)[C@@H]([C@@H]([C@H]1[C@H]([C@@H]([C@H](CCCC[C@H]2[C@@](O2)([C@@H]3[C@H]([C@@H]4[C@@H](C[C@@H](C[C@@H]4[C@@H]5[C@H]3O5)C)C)C(=C6C(=O)CN1OC6=O)O)C)C)O)O)O)O; bioactivity: antibacterial, antiproliferative; database ids npatlas:NPA001178
- alchivemycin B: SMILES CC=C(C)[C@@H]([C@@H]([C@H]1[C@H]([C@@H]([C@H](CCCC[C@H]2[C@@](O2)([C@H]3C=C[C@H]4C[C@H](C[C@H]([C@H]4[C@@H]3C(=C5C(=O)CN1OC5=O)O)C)C)C)C)O)O)O)O; database ids npatlas:NPA014906